MetaCyc pathway: heme degradation IV

1 reaction in ModelSEED biochemistry, ordered through shared intermediates.

1. rxn45431 | unnamed reaction | 2 O2 + H2O2 + Heme + 2 H+ + Acceptor <=> 2 CO + Fe+3 + Donor-H2 + tripyrrole + hematinate

Classes: Heme Degradation; Tetrapyrrole Degradation; Cofactor, Prosthetic Group, Electron Carrier Degradation; Degradation/Utilization/Assimilation